# netrin-G1 ligand
KEGG ortholog K07523
Symbol: LRRC4C, NGL1

## Pathways
- Axon guidance (map04360)
- Cell adhesion molecules (map04514)
- IgSF CAM signaling (map04517)

## Functional classification
- KEGG Orthology (KO) > Brite Hierarchies > Protein families: signaling and cellular processes > Cell adhesion molecules
- Cell adhesion molecules > Immunoglobulin superfamily > NGL family

## Genes in model organisms
- Homo sapiens (human): LRRC4C
- Mus musculus (house mouse): Lrrc4c
- Drosophila melanogaster (fruit fly): kek3
- Rattus norvegicus (rat): Lrrc4c
- Danio rerio (zebrafish): lrrc4ca, lrrc4cb

## References
- Lin JC et al. The netrin-G1 ligand NGL-1 promotes the outgrowth of thalamocortical axons. Nat Neurosci 6:1270-6 (2003) doi:10.1038/nn1148
